N(2)-(2-carboxyethyl)arginine synthase
Rhea reaction RHEA:10556

Enzyme classification: EC 2.5.1.66, N(2)-(2-carboxyethyl)arginine synthase
Equation: D-glyceraldehyde 3-phosphate + L-arginine = N(2)-(2-carboxyethyl)-L-arginine + phosphate + H(+)
Participants:
- D-glyceraldehyde 3-phosphate [D-glyceraldehyde 3-phosphate(2−)]: CHEBI:59776; formula C3H5O6P, charge -2; SMILES O=C[C@H](O)COP(=O)([O-])[O-]
- L-arginine [L-argininium(1+)]: CHEBI:32682; formula C6H15N4O2, charge 1; SMILES NC(=[NH2+])NCCC[C@H]([NH3+])C(=O)[O-]
- N(2)-(2-carboxyethyl)-L-arginine [N2-(2-carboxyethyl)-L-arginine dizwitterion]: CHEBI:57304; formula C9H18N4O4, charge 0; SMILES NC(=[NH2+])NCCC[C@H]([NH2+]CCC(=O)[O-])C(=O)[O-]
- phosphate [hydrogenphosphate]: CHEBI:43474; formula HO4P, charge -2; SMILES O=P([O-])([O-])O
- H(+) [hydron]: CHEBI:15378; formula H, charge 1; SMILES [H+]
Reaction SMILES (left to right): [H]C(=O)[C@H](O)COP(=O)([O-])[O-].NC(=[NH2+])NCCC[C@H]([NH3+])C(=O)[O-]>>NC(=[NH2+])NCCC[C@H]([NH2+]CCC(=O)[O-])C(=O)[O-].O=P([O-])([O-])O.[H+]
Status: approved, chemically balanced.
Gene Ontology function: GO:0033848 N2-(2-carboxyethyl)arginine synthase activity
Cross-references: MetaCyc 2.5.1.66-RXN; KEGG R05465

Enzymes curated in Swiss-Prot (1 proteins, 1 organisms):
- Streptomyces clavuligerus: ceaS, N(2)-(2-carboxyethyl)arginine synthase (Q9LCV9; experimental; PMID:18052280)

Literature: PMID:14623876
